Type: protein
Organism: Homo sapiens

Curated causal relations that act on it:
- FOXM1 (Forkhead box protein M1) increases the expression of [this protein] (indirect).
  Evidence (PMID 31949772; Homo sapiens): FOXM1 as a prognostic biomarker promotes endometrial cancer progression via transactivation of [this protein] expression.

Regulated entity: SLC27A2
Identifier: O14975
Protein name: Long-chain fatty acid transport protein 2